Relations of Homo sapiens EPHX3 in Comparative Toxicogenomics Database, through Pathway Commons
Gene-to-gene relations here were derived automatically, often by joining two papers through a shared chemical. They need not mean that one gene acts on the other.

EPHX3 has its expression controlled by NOG [PMID 27188386].
EPHX3 is affected by 5-aza-2'-deoxycytidine [PMID 16367923]; Arsenic [PMID 32525701]; Lactic Acid [PMID 30851411]; aflatoxin B1 [PMID 27153756, 30157460]; aristolochic acid A [PMID 33212167]; atrazine [PMID 22378314]; avobenzone [PMID 31016361]; benzo[a]pyrene [PMID 27901495]; carbamazepine [PMID 25979313]; dorsomorphin [PMID 27188386]; entinostat [PMID 26272509, 27188386]; lead(0) [PMID 31636367]; phenylmercury acetate [PMID 26272509, 27188386]; valproic acid [PMID 23179753, 24383497, 24935251, 25979313, 26272509, 27188386 and 2 more].